Organism: Saccharomyces cerevisiae S288C
EC: 6.1.1.11
Location: Cytoplasm
General function: Involved in nucleotide binding
Specific function: Catalyzes the attachment of serine to tRNA(Ser). Is also probably able to aminoacylate tRNA(Sec) with serine, to form the misacylated tRNA L-seryl-tRNA(Sec), which will be further converted into selenocysteinyl-tRNA(Sec)

## Reactions
L-Serine + Adenosine triphosphate + tRNA(Ser) => Adenosine monophosphate + Ser-tRNA(Ser) + Pyrophosphate

## Metabolites
Adenosine monophosphate; Adenosine triphosphate; L-Serine; Pyrophosphate

## Gene Ontology
Component: cell part; intracellular part; cytoplasm
Function: nucleoside binding; purine nucleoside binding; adenyl nucleotide binding; serine-tRNA ligase activity; adenyl ribonucleotide binding; ATP binding; ligase activity, forming carbon-oxygen bonds; ligase activity, forming aminoacyl-tRNA and related compounds; aminoacyl-tRNA ligase activity; catalytic activity; nucleotide binding; ligase activity; binding
Process: cellular macromolecule biosynthetic process; translation; seryl-tRNA aminoacylation; metabolic process; cellular macromolecule metabolic process; macromolecule metabolic process; RNA metabolic process; ncRNA metabolic process; biosynthetic process; tRNA metabolic process; tRNA aminoacylation; tRNA aminoacylation for protein translation; macromolecule biosynthetic process

## References
PMID 3031581, PMID 8896275, PMID 9169867, PMID 8070651, PMID 18407956

Protein: Seryl-tRNA synthetase, cytoplasmic (SES1, YDR023W, UniProt P07284); also called Serine--tRNA ligase, SerRS, Seryl-tRNA(Ser/Sec) synthetase